Automatic matches of the figure's words to Homo sapiens gene names (unchecked): GNRH1, DHH, IL4, GNAT2, GNAT3, IL1B, IHH, SHH, SCEL, GNAT1, GNAI3, GNAO1, IL2, GNAZ, IL6, TNFRSF10B, GNAI2, IL1A, GNAI1

Caption: Pathway enrichment calculated using hypergeometric tests with all known pathways present in Netpath, Wikipathways, Kegg, and Reactome, with Cytoscape for visualization. 2a. Lai et al, 5 day exposure. 2b. Lai et al, 8 week exposure. 2c. Meng et al, 3 week exposure. 2d. Brass et al, 1 week exposure.
Paper: Integrating Murine Gene Expression Studies to Understand Obstructive Lung Disease Due to Chronic Inhaled Endotoxin. Peggy S. Lai, et al. PLoS One. 2013;8(5):e62910. PMC3652821, F2
Pathway figure: Integrating Murine Gene Expression Studies to Understand Obstructive Lung Disease Due to Chronic Inhaled Endotoxin
